Possible mechanism associated with the tumor-suppressing effect of Romidepsin in DEN-induced HCC mouse model
PMC7304783

Automatic matches of the figure's words to Homo sapiens gene names (unchecked): CTNNB1, BAD, DKK1, CYLD, PTEN, LRP6, CCND1
